Candidate Homo sapiens genes, from OCR of the figure and alias matching: IL7R, IL7, APC, HMGB1, CD4

Caption: This figure summarizes the mechanisms observed in blood cancers of hijacking the physiologic circuitry of their normal counterparts (left column) to drive tumor growth and manipulate endogenous immune responses (right column). Example malignancies are listed centrally for each mechanism (row). A, on the left panel, illustrates an IL-7-mediated signaling pathway that drives physiologic homeostatic proliferation of T cells. In contrast, the right-sided panel shows that, by acquiring somatic mutations throughout this pathway (indicated by black color), blood cancers such as T-ALL can drive autonomous signaling. B highlights a similar phenomenon via the BCR signalling pathway that is activated by multiple B cell malignancies through acquired somatic mutations of the BCR itself as well as downstream components (indicated by black color). C depicts the typical antigen-specific activation of T cells mediated by professional antigen presenting cells (APCs) in the physiologic setting (left); in contrast, the lack of co-stimulation during antigen (Ag) presentation by malignant cells can induce T cell anergy (right). In D, the conventional role of HMGB1 as a “danger” signal emitted by dying cancer cells that stimulates and attracts anti-tumor T cells (left panel) is reversed in CLL in which (right panel) HMGB1 may promote differentiation of monocytes into nurse-like cells (NLCs) to promote CLL cell survival in vivo. Finally, E portrays the duality of Th1-led inflammation, with the left panel attributing tumor-destructive roles to CD8+ T cells and macrophages and tumor-promoting activities to regulatory T cells (Tregs); the right panel ascribes tumor-survival signals to CD4+ Th1 cells and a potential anti-tumor influence to Tregs as seen in CLL, cHL, FL and MM.
Paper: Hematologic malignancies: at the forefront of immunotherapeutic innovation. Pavan Bachireddy, et al. Nat Rev Cancer. ;15(4):201-215. PMC4511812, F1
Pathway figure: Hematologic malignancies: at the forefront of immunotherapeutic innovation.
